# yttA

Organism: Bacillus subtilis 168
Source: DBTBS 4.1

Genes
Genes Synonyms Direction Genome position Function COG ID
yttA
+ 3108614..3109360 COG1196D

Operon evidence: Northern blotting (0.7 kb transcript); upstream and downstream genes are on the opposite strand
Reference: Yoshida K, et al. (2003), Lapidus A, et al. (1997), Genbank AF008220

Promoters

Binding factor Regulation Location Absolute position Binding seq.(cis-element) Experimental evidence
TnrA Negative ND 3108551..3108567 CGTGAAAAAATCTAACA Yoshida K, et al. (2003): AR HM GS

Terminator

Terminator sequence Absolute position Position from stop codon Free energy [kcal/mol] Downstream of
AAAAAGCTCCAGAATGTCTGGAGCTTTTTCTGTTTCACA
     >>>>>>>>   <<<<<<<<
3109368..3109386
8..26
-14.9
yttA
